Organism: Mus musculus
Source: miRTarBase
Content: experimentally tested microRNA to target interactions; genes are those of the organism named

Weak evidence from HITS-CLIP聽, PMID 24038734 (2):
Timp3 Mapk8ip2

microRNA: hsa-miR-4469
